Text mining of the figure suggests these Homo sapiens genes: MIR21, STAT3, BCL9, EXT1, LGSN, IRF6, IL6

Caption: The speculated anti-inﬂammatory network of LGS. ┴ indicates an inhibitory effect. LGS exerts anti-inﬂammatory effects through up-regulation of miR-21, and subsequently inducing suppression of the STAT3 signaling pathway to decrease the release of IL-6.
Paper: Liang-Ge-San, a Classic Traditional Chinese Medicine Formula, Attenuates Lipopolysaccharide-Induced Acute Lung Injury Through Up-Regulating miR-21. Huayi Yang, et al. Front Pharmacol. 2019;10:1332. PMC6868520, F8
Pathway figure: The speculated anti-inﬂammatory network of LGS
